Regulatory interactions between SRF and TCF
Interaction of Serum Response Factor (SRF) with the Elk-1 B Box Inhibits RhoA-Actin Signaling to SRF and Potentiates Transcriptional Activation by Elk-1. Kasumi Murai, et al. Mol Cell Biol. 2002 Oct;22(20):7083-7092. PMC139817, FIG. 7

Regulatory interactions between SRF and TCF. (A) Interactions between Gal-Elk fusion proteins and SRF. Left panel, interaction between SRF and the B box of Gal-ElkΔ33 blocking access of the RhoA-actin signal pathway to SRF. Only a single unit of the Gal4 dimer is shown; it remains unclear whether both the Elk-1 B boxes present in the dimeric fusion protein contact SRF. Right panel, effect of the B-box mutations upon interaction with SRF. Mutation of the B box in the fusion indicated by the asterisk impairs transcriptional activation and allows a cofactor X, which mediates RhoA-actin signaling, to interact with SRF. The depicted interaction of X, which may or may not be dimeric, with SRF is figurative. (B) Proposed interactions Elk-1 proteins and SRF. Diagrams are as described for panel A. Recruitment of Elk-1 to DNA is dependent on interaction with SRF, which relieves an autoinhibitory interaction masking the Elk-1 activation domain. Interaction with SRF also inhibits access of the putative RhoA-actin signaling cofactor X as described for panel A. At promoters lacking a TCF binding site, TCF is not recruited and activation of SRF occurs via recruitment of putative cofactor X.

Automatic matches of the figure's words to Homo sapiens gene names (unchecked): RHO, GAL, SRI, SRF
